MNXR159686: Heme Degredation MhuD

Reaction: Mycobilin + Fe(2+) = heme b + O2 + H2O
Not balanced or not checked.
Compounds:
- Mycobilin (MNXM1093402; biggM:mycobilin)
- Fe(2+) (MNXM1370983; chebi:29033), Fe, charge 2, SMILES [Fe+2]
- heme b (MNXM249; chebi:60344), C34H30FeN4O4, charge -2, SMILES C=CC1=C(C)C2=CC3=C(C=C)C(C)=C4C=C5C(C)=C(CCC(=O)[O-])C6=[N+]5[Fe-2]5(N7C(=CC1=[N+]25)C(C)=C(CCC(=O)[O-])C7=C6)N43
- O2 (MNXM735438; chebi:15379), O2, charge 0, SMILES O=O
- H2O (WATER; mnx:WATER), H2O, charge 0, SMILES [H]O[H]

The same reaction in each source database:
- BiGG MHUD1 (Heme Degredation MhuD): Fe2+ mitochondria + Mycobilin = H2O H2O + O2 O2 + Protoheme C34H30FeN4O4
